Gut Microbiota bile acid metabolism: Inhibition of Th17 differentiation by 3-oxoLCA and isoLCA. (Human-R.gnavus/E.lenta)
GO-CAM causal activity model. Organism: Homo sapiens, Mediterraneibacter gnavus ATCC 29149, Eggerthella lenta DSM 2243.
Gene products: Elen_0690, Elen_1325, FOXP3, IL17A, NR4A1, RORC, RUMGNA_00694, baiA

Activities in causal order:
1. 3-alpha-hydroxycholanate dehydrogenase activity, enabled by Elen_0690 [direct assay: PMID 35296854]
   lithocholate => 3-oxo-5beta-cholanate [PMID 35296854]
   occurs in: cytoplasm [PMID 35296854]
   part of: bile acid metabolic process [PMID 35296854]
2. 3-alpha-hydroxycholanate dehydrogenase activity, enabled by baiA [direct assay: PMID 35296854]
   lithocholate => 3-oxo-5beta-cholanate [PMID 35296854]
   occurs in: cytoplasm [PMID 35296854]
   part of: bile acid metabolic process [PMID 35296854]
3. oxidoreductase activity, acting on the CH-OH group of donors, NAD or NADP as acceptor, enabled by RUMGNA_00694 [direct assay: PMID 35296854]
   3-oxo-5beta-cholanate => isolithocholate [PMID 35296854]
   occurs in: cytoplasm [PMID 35296854]
   part of: bile acid metabolic process [PMID 35296854]
4. oxidoreductase activity, acting on the CH-OH group of donors, NAD or NADP as acceptor, enabled by Elen_1325 [direct assay: PMID 35296854]
   3-oxo-5beta-cholanate => isolithocholate [PMID 35296854]
   occurs in: cytoplasm [PMID 35296854]
   part of: bile acid metabolic process [PMID 35296854]
5. nuclear receptor activity, enabled by NR4A1 [sequence similarity: GO_REF:0000024]
   input: FOXP3 [GO_REF:0000024]
   occurs in: nucleus (part of CD4-positive helper T cell) [GO_REF:0000024]
   part of: negative regulation of T-helper 17 cell differentiation [GO_REF:0000024]
   small-molecule activator (+): isolithocholate
   indirectly positively regulates (+) step 6 (FOXP3 transcription corepressor activity) [sequence similarity: GO_REF:0000024]
6. transcription corepressor activity, enabled by FOXP3 [direct assay: PMID 18368049]
   input: RORC [PMID 18368049]
   occurs in: nucleus (part of CD4-positive helper T cell) [PMID 18368049]
   part of: negative regulation of T-helper 17 cell differentiation [PMID 18368049]
   directly negatively regulates (-) step 7 (RORC nuclear receptor activity) [direct assay: PMID 18368049]
7. nuclear receptor activity, enabled by RORC [sequence similarity: GO_REF:0000024]
   input: IL17A [GO_REF:0000024]
   occurs in: nucleus (part of CD4-positive helper T cell) [GO_REF:0000024]
   part of: T-helper 17 cell differentiation [GO_REF:0000024]
   small-molecule inhibitor (-): 3-oxo-5beta-cholanate; isolithocholate